Acrylamide
Cricetulus griseus, Comparative Toxicogenomics Database, MeSH D020106

Interactions in context:
- Acrylamide analog promotes the reaction [FGF2 protein binds to FGFR1 protein] (PMID 12440867)
